A KEGG ortholog group

[Pathways]
  Biofilm formation - Vibrio cholerae (map05111)

[Functional classification]
  Enzymes > 2. Transferases > 2.7  Transferring phosphorus-containing groups > 2.7.7  Nucleotidyltransferases > 2.7.7.65  this ortholog

This ortholog is diguanylate cyclase.
KEGG ortholog K20957
Symbol: cdgH
EC: 2.7.7.65

[Cross-references]
  COG: COG2199 COG0834
  GO: 0052621

[References]
  Beyhan S et al. Identification and characterization of cyclic diguanylate signaling systems controlling rugosity in Vibrio cholerae. J Bacteriol 190:7392-405 (2008) doi:10.1128/JB.00564-08
